Pathway figure: Kinase inhibition in autoimmunity and inflammation
Paper: Kinase inhibition in autoimmunity and inflammation. Ali A. Zarrin, et al. Nat Rev Drug Discov. 2020 Oct 19 :1-25. PMC7569567, F6

Caption: The action of both mitogen-activated protein kinase (MAPK) and NF-κB orchestrates the transcription of target genes. In the resting state, p105 prevents and masks tumour progression locus 2 (TPL2) kinase effector function. Agonist stimulation activates the inhibitor of NF-κB (IKK)/NF-κB essential modulator (NEMO) complex. Subsequently, IKKβ phosphorylates IKKα, targeting IKKα for proteasomal degradation. Then, released RelA/p50 dimers are translocated to the nucleus and modulate target gene expression. IKKβ also phosphorylates the target residues S927 and S932 in p105, leading to its proteasomal degradation that results in TPL2 liberation. IKKβ phosphorylates TPL2 at residue S400 to enhance its kinase activity. Free TPL2 then activates MEK1 and MEK2 as well as MEK3 and MEK6 to positively regulate ERK1/2 or p38α/δ to regulate gene transcription via cAMP response element-binding protein (CREB)/activator protein 1 (AP-1) as well as mRNA stability and protein production. The function of A20-binding inhibitor of NF-κB (ABIN2) is not completely understood and involves regulation of protaglandin E2 (PGE2) and cyclooxygenase 2 (COX2) in fibroblasts. TPL2 binds to a small fraction of p105 but the p50 domain of processed p105 can directly impact gene transcription. Post-transcriptional regulation of cytokines and chemokines by MAPKs involves AU-rich elements (AREs) on messenger RNAs to dictate their stability (in the case of tumour necrosis factor (TNF) or IL-6, for instance) or cellular localization (TNF). In addition, other regulatory processes such as CAP-dependent RNA translation and protein export via TNFα-converting enzyme (TACE) (in the case of TNF) are regulated by the TPL2/MAPK axis. Therefore, the net effect of TPL2 inhibition has a profound effect on inflammatory outputs without compromising the NF-κB pathway. IL-1R, IL-1 receptor; P, phosphorus; TLR, Toll-like receptor; TNFR, TNF receptor; Ub, ubiquitin.
